tripartite motif-containing protein 50/73/74
KEGG ortholog K12024
Symbol: TRIM50_73_74

## Diseases
  Williams-Beuren syndrome (H01439)

## Functional classification
  KEGG Orthology (KO) > Brite Hierarchies > Protein families: genetic information processing > Ubiquitin system
  Ubiquitin system > Ubiquitin ligases (E3) > Single Ring-finger type E3 > TRIM/RBCC proteins

## Genes in model organisms
  Homo sapiens (human): TRIM50, TRIM73, TRIM74
  Mus musculus (house mouse): Trim50
  Rattus norvegicus (rat): Trim50

## References
  Micale L et al. Williams-Beuren syndrome TRIM50 encodes an E3 ubiquitin ligase. Eur J Hum Genet 16:1038-49 (2008) doi:10.1038/ejhg.2008.68
